MNXR131504: 1,5-anhydro-D-mannitol:NADP+ oxidoreductase

Reaction: 1,5-anhydro-D-fructose (MNXM1060) + NADH (MNXM10) + H(+) (MNXM1) = 1,5-anhydro-D-mannitol (MNXM3777) + NAD(+) (MNXM8)
Mass and charge balanced.
EC numbers: 1.1.1.292 (1,5-anhydro-D-fructose reductase (1,5-anhydro-D-mannitol-forming))

The same reaction in each source database:
- SABIO-RK 12776: NADH + 1,5-Anhydro-D-fructose = NAD+ + 1,5-Anhydro-D-mannitol
- ModelSEED rxn35591 (1,5-anhydro-D-mannitol:NADP+ oxidoreductase; 1,5-anhydro-D-fructose reductase (1,5-anhydro-D-mannitol-forming); 1,5-anhydro-D-fructose reductase (ambiguous); 1.1.1.292-RXN.c.metaexp.NAD_NADH; AFR): NAD + 1,5-Anhydro-D-mannitol = NADH + H+ + 1,5-Anhydro-D-fructose
